2-hydroxyacyl-CoA lyase
KEGG ortholog K12261
Symbol: HACL1
EC: 4.1.2.63

Pathways:
- Peroxisome (map04146)
- Peroxisome - yeast (map04149)

Functional classification:
- Enzymes > 4. Lyases > 4.1  Carbon-carbon lyases > 4.1.2  Aldehyde-lyases > 4.1.2.63  2-hydroxyacyl-CoA lyase

Genes in model organisms:
- Homo sapiens (human): HACL1
- Mus musculus (house mouse): Hacl1
- Drosophila melanogaster (fruit fly): Hacl
- Caenorhabditis elegans (nematode): hacl-1
- Saccharomyces cerevisiae (budding yeast): PXP1
- Arabidopsis thaliana (thale cress): AT5G17380
- Rattus norvegicus (rat): Hacl1
- Danio rerio (zebrafish): hacl1
- Schizosaccharomyces pombe (fission yeast): hac1
- Oryza sativa japonica (Japanese rice): 2-HPCL

Cross-references:
- GO: 0106359

References:
- Foulon V et al. Purification, molecular cloning, and expression of 2-hydroxyphytanoyl-CoA lyase, a peroxisomal thiamine pyrophosphate-dependent enzyme that catalyzes the carbon-carbon bond cleavage during alpha-oxidation of 3-methyl-branched fatty acids. Proc Natl Acad Sci U S A 96:10039-44 (1999) doi:10.1073/pnas.96.18.10039
- Casteels M et al. The role of 2-hydroxyacyl-CoA lyase, a thiamin pyrophosphate-dependent enzyme, in the peroxisomal metabolism of 3-methyl-branched fatty acids and 2-hydroxy straight-chain fatty acids. Biochem Soc Trans 35:876-80 (2007) doi:10.1042/BST0350876
